Comprehensive characterisation of the active ingredients of Smilax glabra Roxb based on chemical fingerprinting, metabolic fingerprinting and pharmacodynamic fingerprinting
Comprehensive characterisation of the active ingredients of Smilax glabra Roxb based on chemical fingerprinting, metabolic fingerprinting and pharmacodynamic fingerprinting. Wenqing Shi, et al. Front Pharmacol. 2025;16(NA). PMC12055767, F8

Proposed major metabolic pathway of (A) astilbin, (B) quercitrin, (C) engeletin

Possible Homo sapiens genes, matched automatically to the figure's text: MOS, MOCOS, DHX9, SGMS1, MOB2, MOB3A, MOB3B, MOB3C, MOB4, MOB1A, MOB1B, UQCC2
